PD 150606
Rattus norvegicus, Comparative Toxicogenomics Database, MeSH C100442

Interactions in context:
- PD 150606 inhibits the reaction [4-aminophenol results in increased activity of and results in increased cleavage of CASP12 protein] (PMID 17567592)
- PD 150606 inhibits the reaction [Cadmium Chloride results in increased activity of CASP3 protein] (PMID 16597613)
- PD 150606 inhibits the reaction [Simvastatin results in increased activity of CASP3 protein] (PMID 14527821)
- PD 150606 affects the reaction [hexabrominated diphenyl ether 153 affects the activity of CDK5 protein] (PMID 28559121)
- PD 150606 inhibits the reaction [hexabrominated diphenyl ether 153 results in decreased activity of CHAT protein] (PMID 29621559)
- PD 150606 promotes the reaction [hexabrominated diphenyl ether 153 results in decreased expression of GDNF protein] (PMID 29621559)
- PD 150606 inhibits the reaction [streptolysin O results in increased phosphorylation of MAPT protein] (PMID 30497524)
- PD 150606 inhibits the reaction [hexabrominated diphenyl ether 153 results in decreased expression of NGF protein] (PMID 29621559)
- PD 150606 inhibits the reaction [hexabrominated diphenyl ether 153 results in decreased expression of NTF3 protein] (PMID 29621559)
- PD 150606 inhibits the reaction [hexabrominated diphenyl ether 153 results in decreased expression of NTF4 protein] (PMID 29621559)
- PD 150606 inhibits the reaction [4-aminophenol results in increased expression of XBP1 protein] (PMID 17567592)

Effects on cell and tissue processes:
- PD 150606 inhibits the reaction [hexabrominated diphenyl ether 153 results in increased apoptotic process], in Brain, Neurons, Cells, Cultured (PMID 28559121, 29621559)
- PD 150606 inhibits the reaction [Isoproterenol results in increased apoptotic process], in Heart Ventricles, Myocardium, Myocytes, Cardiac (PMID 21268078)
- PD 150606 inhibits the reaction [Simvastatin results in increased apoptotic process], in Muscle, Smooth, Vascular, Cell Line (PMID 14527821)
- PD 150606 results in decreased apoptotic process, in Neurons, Cells, Cultured (PMID 19741129)
- [PD 150606 results in increased negative regulation of cysteine-type endopeptidase activity] which results in decreased calcium-dependent cysteine-type endopeptidase activity, in Myocytes, Cardiac, Cells, Cultured (PMID 34365571)
- PD 150606 inhibits the reaction [hexabrominated diphenyl ether 153 results in increased lactate dehydrogenase activity], in Brain, Neurons, Cells, Cultured (PMID 28559121, 29621559)
- PD 150606 results in increased negative regulation of cysteine-type endopeptidase activity, in Myocytes, Cardiac, Cells, Cultured (PMID 34365571)
- PD 150606 inhibits the reaction [streptolysin O results in increased positive regulation of plasma membrane repair], in Hippocampus, Neurons, Cells, Cultured (PMID 30497524)
